CRTAM: pathway-derived functional interactions
Reactome functional interaction network. Organism: Homo sapiens.

- CRTAM is acted on by [expression control] BATF, IRF4.
- CRTAM is functionally linked, without direction, to [same complex, shared input] NECTIN2.